Pitpnm1 (MGI:MGI:1197524)
GO-CAM causal activity model. Organism: Mus musculus.

Annotated activities:
- Pitpnm1 has phospholipid binding [sequence alignment: PMID 11104777]